Ttl (MGI:MGI:1916987)
GO-CAM causal activity model. Organism: Mus musculus.

Annotated activities:
- Ttl acts causally upstream of or within regulation of axon extension [PMID 15899979]
- Ttl acts causally upstream of or within microtubule cytoskeleton organization (occurs in CNS neuron (sensu Vertebrata); occurs in brain) [PMID 15899979]
- Ttl acts causally upstream of or within microtubule cytoskeleton organization (occurs in brain; occurs in oligodendrocyte) [PMID 15899979]
- Ttl has tubulin-tyrosine ligase activity [PMID 15899979]
Other statements:
- Ttl (located in microtubule) [PMID 15899979]